Organism: Homo sapiens
Source: Wang, function

Members (186):
ABL1, AHR, ARHGEF7, ARNT, ASCL1, ATF1, ATF2, ATF3, BMAL1, BRCA1, CAD, CDX1, CEBPA, CEBPB, CIR1, CITED1, CLOCK, CREB1, CREM, CTCF, DDIT3, DDX20, DEDD, DPF2, E2F1, E2F4, E2F5, EGR1, EGR2, EGR3, EIF2B1, EIF2S1, EIF2S3, EIF4EBP3, ELAVL1, ELF3, ELK1, ELK3, ELK4, EP300, EREG, ESR2, ETS1, ETS2, ETV3, ETV4, ETV5, FOS, FOSB, FOXG1
FOXH1, FOXO1, FOXO3, FOXO4, GALNS, GATA1, GATA3, GATA4, GDNF, GTF2B, GTF2F2, GTF2H1, HAND1, HAND2, HES1, HES5, HES6, HEY1, HEY2, HIF1A, HNF4A, HOXA9, IRF3, IRF6, IRF9, JUN, JUNB, JUND, KAT2B, KCNIP3, KLF11, LAMTOR5, LEF1, MAF, MAPK9, MBD3, MED1, MEF2A, MEF2B, MEF2C, MEF2D, MET, MITF, MLXIPL, MRTFA, MTA2, MYB, MYC, MYF6, MYOD1
MYOG, MYT1, NBN, NCOR1, NCOR2, NFATC1, NFKB1, NFKBIA, NFYA, NFYB, NFYC, NKX2-5, NR0B1, NR0B2, NR1I3, NR2C2, NR3C1, NR5A1, PAX8, PCNA, PGR, PIN1, PITX2, POU2F1, POU2F2, PPARGC1A, RARA, RB1, RBL1, RBL2, RBPJ, RELA, RERE, RNF4, RORC, RUNX1, RUNX2, RXRA, SALL1, SKP2, SMAD1, SMAD2, SMAD3, SMAD4, SMAD5, SMAD6, SMAD7, SMARCA4, SNAI1, SOX1
SP1, SP3, SPDEF, SRF, STAT1, STAT2, STAT3, STAT4, STAT5A, STAT5B, STAT6, SVIL, TAF1, TBP, TBR1, TBX2, TCF3, TCF7, TCF7L2, TFAP2A, TFDP1, TFDP2, TGIF1, THRA, TMF1, TOB1, TP53, TP73, TSHZ1, TUB, TWIST1, VDR, YY1, ZBTB7A, ZEB1, ZEB2

Category: Transcription Factor